Organism: Homo sapiens
Source: miRTarBase
Content: experimentally tested microRNA to target interactions; genes are those of the organism named

Repressed targets with strong evidence (11):
- ACSL3 (acyl-CoA synthetase long chain family member 3): Luciferase reporter assay, qRT-PCR, Western blot; PMID 25961460
- ACSL4 (acyl-CoA synthetase long chain family member 4): Luciferase reporter assay, qRT-PCR, Western blot; PMID 25961460
- CEACAM6 (CEA cell adhesion molecule 6): Luciferase reporter assay, Western blotting, qRT-PCR; PMID 32648688
- E2F3 (E2F transcription factor 3): qRT-PCR, Western blot; PMID 27517917
- FLI1 (Fli-1 proto-oncogene, ETS transcription factor): Luciferase reporter assay, Western blotting, qRT-PCR (site AUAAUUAAAAAUUAAGAAUAAA); PMID 33843426
- GSK3B (glycogen synthase kinase 3 beta): Luciferase reporter assay, qRT-PCR, Western blot; PMID 25961460
- IL6 (interleukin 6): Luciferase reporter assay; PMID 33815939
- PCK1 (phosphoenolpyruvate carboxykinase 1): Luciferase reporter assay, qRT-PCR, Western blot; PMID 25961460
- PRKCD (protein kinase C delta): Luciferase reporter assay, qRT-PCR, Western blot; PMID 25961460
- PTEN (phosphatase and tensin homolog): qRT-PCR, Western blot; HITS-CLIP, luciferasereporterassay, westernblotting, qrt-pcr (site ACUGUUAGGGAAUUUUACUUGAA); PMID 27517917, 34232796
- TCF7L2 (transcription factor 7 like 2): Luciferase reporter assay, qRT-PCR, Western blot; PMID 25961460

Tested and not found to be a functional target (8):
- ABL2 (ABL proto-oncogene 2, non-receptor tyrosine kinase): qRT-PCR, Western blot; PMID 27517917
- APAF1 (apoptotic peptidase activating factor 1): qRT-PCR, Western blot; PMID 27517917
- BCL2 (BCL2 apoptosis regulator): qRT-PCR, Western blot; PMID 27517917
- CASP3 (caspase 3): qRT-PCR, Western blot; PMID 27517917
- CCNE2 (cyclin E2): qRT-PCR, Western blot; PMID 27517917
- CDC25A (cell division cycle 25A): qRT-PCR, Western blot; PMID 27517917
- TP53 (tumor protein p53): qRT-PCR, Western blot; PMID 27517917
- XIAP (X-linked inhibitor of apoptosis): qRT-PCR, Western blot; PMID 27517917

Weak evidence from HITS-CLIP, PMID 19536157 (4):
HNRNPA3, NLN, PPIP5K2, PRKCH

Weak evidence from HITS-CLIP, PMID 23313552 (4):
- ZNF573 (zinc finger protein 573)
- ZBTB10 (zinc finger and BTB domain containing 10)
- TIMM29 (translocase of inner mitochondrial membrane 29)
- ANP32B (acidic nuclear phosphoprotein 32 family member B)

Weak evidence from HITS-CLIP, PMID 23824327 (24):
- ZKSCAN2 (zinc finger with KRAB and SCAN domains 2)
- PKN2 (protein kinase N2)
- KDELR1 (KDEL endoplasmic reticulum protein retention receptor 1)
- RBM20 (RNA binding motif protein 20)
- LANCL3 (LanC like family member 3)
- GABRG2 (gamma-aminobutyric acid type A receptor subunit gamma2)
- SAR1A (secretion associated Ras related GTPase 1A)
- PSME3IP1 (proteasome activator subunit 3 interacting protein 1)
- ZNF48 (zinc finger protein 48)
- SOWAHC (sosondowah ankyrin repeat domain family member C)
- GOSR1 (golgi SNAP receptor complex member 1)
- GABRB1 (gamma-aminobutyric acid type A receptor subunit beta1)
- ZNF652 (zinc finger protein 652)
- KANK2 (KN motif and ankyrin repeat domains 2)
- ZNF326 (zinc finger protein 326)
- DEPTOR (DEP domain containing MTOR interacting protein)
- SCOC (short coiled-coil protein)
- SRSF7 (serine and arginine rich splicing factor 7)
- FGFBP3 (fibroblast growth factor binding protein 3)
- CCDC149 (coiled-coil domain containing 149)
- TAB1 (TGF-beta activated kinase 1 (MAP3K7) binding protein 1)
- ASB16 (ankyrin repeat and SOCS box containing 16)
- PHF13 (PHD finger protein 13)
- PLSCR1 (phospholipid scramblase 1)

Weak evidence from HITS-CLIP, PMID 27418678 (1):
- CEP126 (centrosomal protein 126)

Weak evidence from HITS-CLIP, PMID 28735896 (1):
AFF2

Weak evidence from PAR-CLIP, PMID 20371350 (2):
- BIRC5 (baculoviral IAP repeat containing 5)
- RPL36A-HNRNPH2 (RPL36A-HNRNPH2 readthrough)

Weak evidence from PAR-CLIP, PMID 21572407 (3):
- CSRNP3 (cysteine and serine rich nuclear protein 3)
- UPP2 (uridine phosphorylase 2)
- ZBTB18 (zinc finger and BTB domain containing 18)

Weak evidence from PAR-CLIP, PMID 22012620 (7):
AAK1, CYTIP, IYD, SHISA6, STX7, UTRN, ZNF695

Weak evidence from PAR-CLIP, PMID 22100165 (1):
ABHD2

Weak evidence from PAR-CLIP, PMID 23446348 (4):
DMAC2L INTS2 MCOLN2 USP42

Weak evidence from PAR-CLIP, PMID 23592263 (1):
- LRPPRC (leucine rich pentatricopeptide repeat containing)

Weak evidence from PAR-CLIP, PMID 27292025 (3):
- KMT2A (lysine methyltransferase 2A)
- SYT17 (synaptotagmin 17)
- WSB2 (WD repeat and SOCS box containing 2)

microRNA: hsa-miR-26a-1-3p
